Mrpl34 (MGI:MGI:2137227)
Organism: Mus musculus
Type: Gene Ontology causal activity model

Annotated activities:
- Mrpl34 acts causally upstream of or within translation [sequence orthology: GO_REF:0000008]
- Mrpl34 has structural constituent of ribosome [sequence orthology: GO_REF:0000008]
Other statements:
- Mrpl34 (located in mitochondrion (part of brain)) [high throughput direct assay: PMID 14651853]
- Mrpl34 (located in mitochondrion (part of heart)) [high throughput direct assay: PMID 14651853]
- Mrpl34 (located in mitochondrion (part of liver)) [high throughput direct assay: PMID 14651853]
- Mrpl34 (located in mitochondrion (part of metanephros)) [high throughput direct assay: PMID 14651853]
- Mrpl34 (located in mitochondrion) [high throughput direct assay: PMID 18614015]
- Mrpl34 (part of mitochondrial large ribosomal subunit) [sequence orthology: GO_REF:0000008]